Text mining of the figure suggests these Homo sapiens genes: NOTCH4, NOTCH2, NOTCH1, NOTCH3, FH
Text mining of the figure suggests these Mus musculus genes: Notch4, Notch2, Notch1, Notch3, fh

Caption: A sending cell presenting a Dll or Jag ligand interacts with the receiver cell Notch receptor. After consecutive cleavages the Notch intracellular domain (NICD) translocates to the nucleus where it modulates the transcription of target genes. (A) In lateral inhibition the signaling cells induces Notch signaling in the receiving cell, upon which the receiving cell downregulates its Notch ligands. The cell fate difference between the two cells becomes more pronounced. This process contributes to tissue patterning. (B) In lateral induction the signal-receiving cells upregulate ligands and can thus function as both a sending and a receiving cell, propagating the signal through layers of cells. This process contributes to tissue homeostasis [].
Paper: Engineering tissue morphogenesis: taking it up a Notch. Laura A. Tiemeijer, et al. Trends Biotechnol. ;40(8):945-957. PMC7613405, F4
Pathway figure: Notch signaling pathway and the processes of lateral inhibition and induction
